TRY regulon
Arabidopsis thaliana, ATRM (Arabidopsis Transcriptional Regulatory Map)

Regulator gene: AT5G53200, Homeodomain-like superfamily protein

Repressed targets (5):
- GL2 (AT1G79840), HD-ZIP IV family of homeobox-leucine zipper protein with lipid-binding START domain-containing protein: PMID 15342905, 12356720
- STI (AT2G02480), AAA-type ATPase family protein: PMID 19648171
- TTG2 (AT2G37260), WRKY family transcription factor family protein: PMID 17766401
- TRY (AT5G53200), Homeodomain-like superfamily protein: PMID 12356720, 15967776
- ZWI (AT5G65930), kinesin-like calmodulin-binding protein (ZWICHEL): PMID 19648171
